Cttn: innate immunity interactions
Curated in InnateDB. Organism: Mus musculus.

- Cttn interacts with Fgd1 (physical association). anti tag coimmunoprecipitation, PMID 12913069; two hybrid, PMID 12913069; affinity chromatography technology, PMID 12913069; far western blotting, PMID 12913069
- Cttn interacts with Tjp1 (physical association). coimmunoprecipitation, PMID 9792678